Relations of Homo sapiens MIR1227 in Comparative Toxicogenomics Database, through Pathway Commons

MIR1227 is affected by Aflatoxin B2 alpha [PMID 30157460]; Lactic Acid [PMID 30851411]; benzo[e]pyrene [PMID 30157460]; decabromodiphenyl ether [PMID 34166751]; methapyrilene [PMID 30157460].